# Mitochondrial pyruvate carrier

Organism: Arabidopsis thaliana

## Transport
Pyruvic acid: Cytosol => Mitochondrial Matrix; transporter in Mitochondrial Inner Membrane
pyruvate: Cytoplasm => Mitochondrion; transporter in Mitochondrion

## Subunits
Mitochondrial pyruvate carrier 1 (MPC1, UniProt Q949R9). Mediates the uptake of pyruvate into mitochondria.
Mitochondrial pyruvate carrier 2 (MPC2, UniProt Q8L7H8). Mediates the uptake of pyruvate into mitochondria.
Mitochondrial pyruvate carrier 3 (MPC3, UniProt Q8LD38). Mediates the uptake of pyruvate into mitochondria. Negatively regulates ABA-induced guard cell signaling and mediates drought stress responses.
Mitochondrial pyruvate carrier 4 (MPC4, UniProt O49636). Mediates the uptake of pyruvate into mitochondria.